# hsa-miR-488-3p

Organism: Homo sapiens
Source: DIANA-TarBase

Experimentally supported targets (60):
AACS, ADGRF5, AGPAT5, ALG9, ANXA4, ATAD1, ATF3, ATXN1L, BHLHE40, C6orf132, CD59, CEP97, CLPX, CPD, EAPP, ECHDC1, EPS15, GSTM3, HAT1, HNRNPR, INHBB, JADE2, KAT6B, KCTD12, KLHL42,
MBNL1, MCM9, MMP1, MON1B, MTRNR2L8, NCK1, POP4, PPFIA1, PPME1, RAPGEF1, RB1CC1, RFX3, RGS4, SAP18, SBF2, SCD, SESN2, SETDB2, SLC48A1, SMAD3, SMAD5, SMC5, SULF2, THAP3, TNRC6B,
TNS3, TRIM56, TRRAP, TTC3, UNC5D, USP9X, VCAN, VTI1B, WDR12, ZNF445
